Elongation factor Tu 2 (tufB, b3980, UniProt P0CE48)

Organism: Escherichia coli K-12 MG1655
EC: 3.6.5.3
General function: response to antibiotic
Specific function: This protein promotes the GTP-dependent binding of aminoacyl-tRNA to the A-site of ribosomes during protein biosynthesis.May play an important regulatory role in cell growth and in the bacterial response to nutrient deprivation.

Gene Ontology:
Function: cytoplasm; GTP binding; GTPase activity; plasma membrane; response to antibiotic; translation elongation factor activity